yeast-GEM: Fatty acid degradation
Organism: Saccharomyces cerevisiae S288C
82 reactions and 6 genes.

1. acetyl-CoA C-acetyltransferase (r_0103), EC 2.3.1.9
   2 acetyl-CoA ⇌ acetoacetyl-CoA + CoA  (cytoplasm)
   Genes: ERG10 [YPL028W]

2. acetyl-CoA C-acetyltransferase (r_0104), EC 2.3.1.9
   2 acetyl-CoA ⇌ acetoacetyl-CoA + CoA  (mitochondrion)
   Genes: ERG10 [YPL028W]

3. acyl-CoA oxidase (hexacosanoyl-CoA) (r_0122), EC 1.3.3.6
   hexacosanoyl-CoA + oxygen → hydrogen peroxide + trans-hexacos-2-enoyl-CoA  (peroxisome)
   Genes: POX1 [YGL205W]

4. 2-enoyl-CoA hydratase (3-hydroxyhexacosanoyl-CoA) (r_2253), EC 1.1.1.n12, 4.2.1.119
   H2O + trans-hexacos-2-enoyl-CoA → (S)-3-hydroxyhexacosanoyl-CoA  (peroxisome)
   Genes: FOX2 [YKR009C]
   Evidence: PMID 12697341

5. 3-hydroxyacyl-CoA dehydrogenase (3-oxohexacosanoyl-CoA) (r_2270), EC 1.1.1.n12, 4.2.1.119
   (S)-3-hydroxyhexacosanoyl-CoA + NAD → 3-oxohexacosanoyl-CoA + H+ + NADH  (peroxisome)
   Genes: FOX2 [YKR009C]
   Evidence: PMID 12697341

6. acetyl-CoA C-acyltransferase (tetracosanoyl-CoA) (r_0101), EC 2.3.1.16
   3-oxohexacosanoyl-CoA + CoA → acetyl-CoA + tetracosanoyl-CoA  (peroxisome)
   Genes: POT1 [YIL160C]

7. acyl-CoA oxidase (tetracosanoyl-CoA) (r_2241), EC 1.3.3.6
   oxygen + tetracosanoyl-CoA → hydrogen peroxide + trans-tetracos-2-enoyl-CoA  (peroxisome)
   Genes: POX1 [YGL205W]
   Evidence: PMID 12697341
   Note: MetaNetX ID curated (PR #220)

8. 2-enoyl-CoA hydratase (3-hydroxytetracosanoyl-CoA) (r_2259), EC 1.1.1.n12, 4.2.1.119
   H2O + trans-tetracos-2-enoyl-CoA → (R)-3-hydroxytetracosanoyl-CoA  (peroxisome)
   Genes: FOX2 [YKR009C]
   Evidence: PMID 12697341
   Note: MetaNetX ID curated (PR #220)

9. 3-hydroxyacyl-CoA dehydrogenase (3-oxotetracosanoyl-CoA) (r_2276), EC 1.1.1.n12, 4.2.1.119
   NAD + (R)-3-hydroxytetracosanoyl-CoA → H+ + NADH + 3-oxotetracosanoyl-CoA  (peroxisome)
   Genes: FOX2 [YKR009C]
   Evidence: PMID 12697341

10. acetyl-CoA C-acyltransferase (docosanoyl-CoA) (r_2288), EC 2.3.1.16
   CoA + 3-oxotetracosanoyl-CoA → acetyl-CoA + docosanoyl-CoA  (peroxisome)
   Genes: POT1 [YIL160C]
   Evidence: PMID 12697341

11. acyl-CoA oxidase (docosanoyl-CoA) (r_2240), EC 1.3.3.6
   oxygen + docosanoyl-CoA → hydrogen peroxide + trans-docos-2-enoyl-CoA  (peroxisome)
   Genes: POX1 [YGL205W]
   Evidence: PMID 12697341

12. 2-enoyl-CoA hydratase (3-hydroxydocosanoyl-CoA) (r_2258), EC 1.1.1.n12, 4.2.1.119
   H2O + trans-docos-2-enoyl-CoA → (R)-3-hydroxydocosanoyl-CoA  (peroxisome)
   Genes: FOX2 [YKR009C]
   Evidence: PMID 12697341

13. 3-hydroxyacyl-CoA dehydrogenase (3-oxodocosanoyl-CoA) (r_2275), EC 1.1.1.n12, 4.2.1.119
   NAD + (R)-3-hydroxydocosanoyl-CoA → H+ + NADH + 3-oxodocosanoyl-CoA  (peroxisome)
   Genes: FOX2 [YKR009C]
   Evidence: PMID 12697341

14. acetyl-CoA C-acyltransferase (icosanoyl-CoA) (r_2287), EC 2.3.1.16
   CoA + 3-oxodocosanoyl-CoA → acetyl-CoA + icosanoyl-CoA  (peroxisome)
   Genes: POT1 [YIL160C]
   Evidence: PMID 12697341

15. acyl-CoA oxidase (icosanoyl-CoA) (r_2239), EC 1.3.3.6
   oxygen + icosanoyl-CoA → hydrogen peroxide + trans-icos-2-enoyl-CoA  (peroxisome)
   Genes: POX1 [YGL205W]
   Evidence: PMID 12697341

16. 2-enoyl-CoA hydratase (3-hydroxyicosanoyl-CoA) (r_2257), EC 1.1.1.n12, 4.2.1.119
   H2O + trans-icos-2-enoyl-CoA → (R)-3-hydroxyicosanoyl-CoA  (peroxisome)
   Genes: FOX2 [YKR009C]
   Evidence: PMID 12697341

17. 3-hydroxyacyl-CoA dehydrogenase (3-oxoicosanoyl-CoA) (r_2274), EC 1.1.1.n12, 4.2.1.119
   NAD + (R)-3-hydroxyicosanoyl-CoA → H+ + NADH + 3-oxoicosanoyl-CoA  (peroxisome)
   Genes: FOX2 [YKR009C]
   Evidence: PMID 12697341

18. acetyl-CoA C-acyltransferase (stearoyl-CoA) (r_2286), EC 2.3.1.16
   CoA + 3-oxoicosanoyl-CoA → acetyl-CoA + stearoyl-CoA  (peroxisome)
   Genes: POT1 [YIL160C]
   Evidence: PMID 12697341

19. acyl-CoA oxidase (octadecanoyl-CoA) (r_0124), EC 1.3.3.6
   oxygen + stearoyl-CoA → hydrogen peroxide + trans-octadec-2-enoyl-CoA  (peroxisome)
   Genes: POX1 [YGL205W]

20. 2-enoyl-CoA hydratase (3-hydroxyoctadecanoyl-CoA) (r_2252), EC 1.1.1.n12, 4.2.1.119
   H2O + trans-octadec-2-enoyl-CoA → 3-hydroxyoctadecanoyl-CoA  (peroxisome)
   Genes: FOX2 [YKR009C]
   Evidence: PMID 12697341

21. 3-hydroxyacyl-CoA dehydrogenase (3-oxooctadecanoyl-CoA) (r_2269), EC 1.1.1.n12, 4.2.1.119
   3-hydroxyoctadecanoyl-CoA + NAD → 3-oxooctadecanoyl-CoA + H+ + NADH  (peroxisome)
   Genes: FOX2 [YKR009C]
   Evidence: PMID 12697341

22. acetyl-CoA C-acyltransferase (palmitoyl-CoA) (r_0100), EC 2.3.1.16
   3-oxooctadecanoyl-CoA + CoA → acetyl-CoA + palmitoyl-CoA  (peroxisome)
   Genes: POT1 [YIL160C]

23. acyl-CoA oxidase (hexadecanoyl-CoA) (r_0123), EC 1.3.3.6
   oxygen + palmitoyl-CoA → hexadec-2-enoyl-CoA + hydrogen peroxide  (peroxisome)
   Genes: POX1 [YGL205W]

24. 2-enoyl-CoA hydratase (3-hydroxyhexadecanoyl-CoA) (r_2251), EC 1.1.1.n12, 4.2.1.119
   H2O + hexadec-2-enoyl-CoA → (S)-3-hydroxypalmitoyl-CoA  (peroxisome)
   Genes: FOX2 [YKR009C]
   Evidence: PMID 12697341

25. 3-hydroxyacyl-CoA dehydrogenase (3-oxohexadecanoyl-CoA) (r_2268), EC 1.1.1.n12, 4.2.1.119
   (S)-3-hydroxypalmitoyl-CoA + NAD → 3-oxopalmitoyl-CoA + H+ + NADH  (peroxisome)
   Genes: FOX2 [YKR009C]
   Evidence: PMID 12697341

26. acetyl-CoA C-acyltransferase (myristoyl-CoA) (r_0102), EC 2.3.1.16
   3-oxopalmitoyl-CoA + CoA → acetyl-CoA + myristoyl-CoA  (peroxisome)
   Genes: POT1 [YIL160C]

27. acyl-CoA oxidase (tetradecanoyl-CoA) (r_0125), EC 1.3.3.6
   myristoyl-CoA + oxygen → hydrogen peroxide + trans-tetradec-2-enoyl-CoA  (peroxisome)
   Genes: POX1 [YGL205W]

28. 2-enoyl-CoA hydratase (3-hydroxytetradecanoyl-CoA) (r_2250), EC 1.1.1.n12, 4.2.1.119
   H2O + trans-tetradec-2-enoyl-CoA → (S)-3-hydroxytetradecanoyl-CoA  (peroxisome)
   Genes: FOX2 [YKR009C]
   Evidence: PMID 12697341

29. 3-hydroxyacyl-CoA dehydrogenase (3-oxotetradecanoyl-CoA) (r_0057), EC 1.1.1.n12, 4.2.1.119
   (S)-3-hydroxytetradecanoyl-CoA + NAD → 3-oxotetradecanoyl-CoA + H+ + NADH  (peroxisome)
   Genes: FOX2 [YKR009C]

30. acetyl-CoA C-acyltransferase (lauroyl-CoA) (r_0105), EC 2.3.1.16
   3-oxotetradecanoyl-CoA + CoA → acetyl-CoA + lauroyl-CoA  (peroxisome)
   Genes: POT1 [YIL160C]

31. acyl-CoA oxidase (dodecanoyl-CoA) (r_0121), EC 1.3.3.6
   lauroyl-CoA + oxygen → hydrogen peroxide + trans-dodec-2-enoyl-CoA  (peroxisome)
   Genes: POX1 [YGL205W]

32. 2-enoyl-CoA hydratase (3-hydroxydodecanoyl-CoA) (r_2249), EC 1.1.1.n12, 4.2.1.119
   H2O + trans-dodec-2-enoyl-CoA → (R)-3-hydroxylauroyl-CoA  (peroxisome)
   Genes: FOX2 [YKR009C]
   Evidence: PMID 12697341

33. 3-hydroxyacyl-CoA dehydrogenase (3-oxododecanoyl-CoA) (r_2267), EC 1.1.1.n12, 4.2.1.119
   (R)-3-hydroxylauroyl-CoA + NAD → 3-oxolauroyl-CoA + H+ + NADH  (peroxisome)
   Genes: FOX2 [YKR009C]
   Evidence: PMID 12697341

34. acetyl-CoA C-acyltransferase (decanoyl-CoA) (r_0107), EC 2.3.1.16
   3-oxolauroyl-CoA + CoA → acetyl-CoA + decanoyl-CoA  (peroxisome)
   Genes: POT1 [YIL160C]

35. acyl-CoA oxidase (decanoyl-CoA) (r_0120), EC 1.3.3.6
   decanoyl-CoA + oxygen → hydrogen peroxide + trans-dec-2-enoyl-CoA  (peroxisome)
   Genes: POX1 [YGL205W]

36. 2-enoyl-CoA hydratase (3-hydroxydecanoyl-CoA) (r_2248), EC 1.1.1.n12, 4.2.1.119
   H2O + trans-dec-2-enoyl-CoA → (R)-3-hydroxydecanoyl-CoA  (peroxisome)
   Genes: FOX2 [YKR009C]
   Evidence: PMID 12697341

37. 3-hydroxyacyl-CoA dehydrogenase (3-oxodecanoyl-CoA) (r_2266), EC 1.1.1.n12, 4.2.1.119
   (R)-3-hydroxydecanoyl-CoA + NAD → 3-oxodecanoyl-CoA + H+ + NADH  (peroxisome)
   Genes: FOX2 [YKR009C]
   Evidence: PMID 12697341

38. acetyl-CoA C-acyltransferase (octanoyl-CoA) (r_0106), EC 2.3.1.16
   3-oxodecanoyl-CoA + CoA → acetyl-CoA + octanoyl-CoA  (peroxisome)
   Genes: POT1 [YIL160C]

39. acyl-CoA oxidase (octanoyl-CoA) (r_2238), EC 1.3.3.6
   octanoyl-CoA + oxygen → hydrogen peroxide + trans-oct-2-enoyl-CoA  (peroxisome)
   Genes: POX1 [YGL205W]
   Evidence: PMID 12697341

40. 2-enoyl-CoA hydratase (3-hydroxyoctanoyl-CoA) (r_2256), EC 1.1.1.n12, 4.2.1.119
   4 H+ + H2O + trans-oct-2-enoyl-CoA → (R)-3-hydroxyoctanoyl-CoA  (peroxisome)
   Genes: FOX2 [YKR009C]
   Evidence: PMID 12697341
   Note: MetaNetX ID curated (PR #220) | model.S(608,950) curated (PR #222)

41. 3-hydroxyacyl-CoA dehydrogenase (3-oxooctanoyl-CoA) (r_2273), EC 1.1.1.n12, 4.2.1.119
   NAD + (R)-3-hydroxyoctanoyl-CoA → H+ + NADH + 3-oxooctanoyl-CoA  (peroxisome)
   Genes: FOX2 [YKR009C]
   Evidence: PMID 12697341

42. acetyl-CoA C-acyltransferase (hexanoyl-CoA) (r_2285), EC 2.3.1.16
   CoA + 3-oxooctanoyl-CoA → acetyl-CoA + hexanoyl-CoA  (peroxisome)
   Genes: POT1 [YIL160C]
   Evidence: PMID 12697341

43. acyl-CoA oxidase (hexanoyl-CoA) (r_2237), EC 1.3.3.6
   oxygen + hexanoyl-CoA → hydrogen peroxide + trans-hex-2-enoyl-CoA  (peroxisome)
   Genes: POX1 [YGL205W]
   Evidence: PMID 12697341
   Note: MetaNetX ID curated (PR #220)

44. 2-enoyl-CoA hydratase (3-hydroxyhexanoyl-CoA) (r_2255), EC 1.1.1.n12, 4.2.1.119
   H2O + trans-hex-2-enoyl-CoA → (R)-3-hydroxyhexanoyl-CoA  (peroxisome)
   Genes: FOX2 [YKR009C]
   Evidence: PMID 12697341

45. 3-hydroxyacyl-CoA dehydrogenase (3-oxohexanoyl-CoA) (r_2272), EC 1.1.1.n12, 4.2.1.119
   NAD + (R)-3-hydroxyhexanoyl-CoA → H+ + NADH + 3-oxohexanoyl-CoA  (peroxisome)
   Genes: FOX2 [YKR009C]
   Evidence: PMID 12697341

46. acetyl-CoA C-acyltransferase (butanoyl-CoA) (r_2284), EC 2.3.1.16
   CoA + 3-oxohexanoyl-CoA → acetyl-CoA + 4 H+ + butanoyl-CoA  (peroxisome)
   Genes: POT1 [YIL160C]
   Evidence: PMID 12697341

47. acyl-CoA oxidase (butanoyl-CoA) (r_2236), EC 1.3.3.6
   oxygen + butanoyl-CoA → hydrogen peroxide + trans-but-2-enoyl-CoA  (peroxisome)
   Genes: POX1 [YGL205W]
   Evidence: PMID 12697341
   Note: MetaNetX ID curated (PR #220)

48. 2-enoyl-CoA hydratase (3-hydroxybutanoyl-CoA) (r_2254), EC 1.1.1.n12, 4.2.1.119
   H2O + trans-but-2-enoyl-CoA → (R)-3-hydroxybutanoyl-CoA  (peroxisome)
   Genes: FOX2 [YKR009C]
   Evidence: PMID 12697341
   Note: model.S(608,948) curated (PR #222)

49. 3-hydroxyacyl-CoA dehydrogenase (3-oxobutanoyl-CoA) (r_2271), EC 1.1.1.n12, 4.2.1.119
   NAD + (R)-3-hydroxybutanoyl-CoA → H+ + NADH + acetoacetyl-CoA  (peroxisome)
   Genes: FOX2 [YKR009C]
   Evidence: PMID 12697341

50. acetyl-CoA C-acyltransferase (acetyl-CoA) (r_2283), EC 2.3.1.16
   CoA + acetoacetyl-CoA → 2 acetyl-CoA  (peroxisome)
   Genes: POT1 [YIL160C]
   Evidence: PMID 12697341

51. acyl-CoA oxidase (palmitoleoyl-CoA) (r_2242), EC 1.3.3.6
   4 H+ + oxygen + palmitoleoyl-CoA(4-) → hydrogen peroxide + trans-2,cis-9-hexadecadienoyl-CoA  (peroxisome)
   Genes: POX1 [YGL205W]
   Evidence: PMID 12697341
   Note: model.S(608,936) curated (PR #222)

52. 2-enoyl-CoA hydratase (3-hydroxy-cis-hexadec-9-enoyl-CoA) (r_2260), EC 1.1.1.n12, 4.2.1.119
   H2O + trans-2,cis-9-hexadecadienoyl-CoA → (R)-3-hydroxy-cis-hexadec-9-enoyl-CoA  (peroxisome)
   Genes: FOX2 [YKR009C]
   Evidence: PMID 12697341

53. 3-hydroxyacyl-CoA dehydrogenase (3-oxo-cis-hexadec-9-enoyl-CoA) (r_2277), EC 1.1.1.n12, 4.2.1.119
   NAD + (R)-3-hydroxy-cis-hexadec-9-enoyl-CoA → H+ + NADH + 3-oxo-cis-hexadec-9-enoyl-CoA  (peroxisome)
   Genes: FOX2 [YKR009C]
   Evidence: PMID 12697341

54. acetyl-CoA C-acyltransferase (cis-tetradec-7-enoyl-CoA) (r_2289), EC 2.3.1.16
   CoA + 3-oxo-cis-hexadec-9-enoyl-CoA → acetyl-CoA + cis-tetradec-7-enoyl-CoA  (peroxisome)
   Genes: POT1 [YIL160C]
   Evidence: PMID 12697341

55. acyl-CoA oxidase (cis-tetradec-7-enoyl-CoA) (r_2243), EC 1.3.3.6
   oxygen + cis-tetradec-7-enoyl-CoA → hydrogen peroxide + trans-2,cis-7-tetradecadienoyl-CoA  (peroxisome)
   Genes: POX1 [YGL205W]
   Evidence: PMID 12697341

56. 2-enoyl-CoA hydratase (3-hydroxy-cis-tetradec-7-enoyl-CoA) (r_2261), EC 1.1.1.n12, 4.2.1.119
   H2O + trans-2,cis-7-tetradecadienoyl-CoA → (R)-3-hydroxy-cis-tetradec-7-enoyl-CoA  (peroxisome)
   Genes: FOX2 [YKR009C]
   Evidence: PMID 12697341

57. 3-hydroxyacyl-CoA dehydrogenase (3-oxo-cis-tetradec-7-enoyl-CoA) (r_2278), EC 1.1.1.n12, 4.2.1.119
   NAD + (R)-3-hydroxy-cis-tetradec-7-enoyl-CoA → H+ + NADH + 3-oxo-cis-tetradec-7-enoyl-CoA  (peroxisome)
   Genes: FOX2 [YKR009C]
   Evidence: PMID 12697341

58. acetyl-CoA C-acyltransferase (cis-dodec-5-enoyl-CoA) (r_2290), EC 2.3.1.16
   CoA + 3-oxo-cis-tetradec-7-enoyl-CoA → acetyl-CoA + cis-dodec-5-enoyl-CoA  (peroxisome)
   Genes: POT1 [YIL160C]
   Evidence: PMID 12697341

59. acyl-CoA oxidase (cis-dodec-5-enoyl-CoA) (r_2244), EC 1.3.3.6
   oxygen + cis-dodec-5-enoyl-CoA → hydrogen peroxide + trans-2,cis-5-dodecadienoyl-CoA  (peroxisome)
   Genes: POX1 [YGL205W]
   Evidence: PMID 12697341

60. 2-enoyl-CoA hydratase (3-hydroxy-cis-dodec-5-enoyl-CoA) (r_2262), EC 1.1.1.n12, 4.2.1.119
   H2O + trans-2,cis-5-dodecadienoyl-CoA → (R)-3-hydroxy-cis-dodec-5-enoyl-CoA  (peroxisome)
   Genes: FOX2 [YKR009C]
   Evidence: PMID 12697341

61. 3-hydroxyacyl-CoA dehydrogenase (3-oxo-cis-dodec-5-enoyl-CoA) (r_2279), EC 1.1.1.n12, 4.2.1.119
   NAD + (R)-3-hydroxy-cis-dodec-5-enoyl-CoA → H+ + NADH + 3-oxo-cis-dodec-5-enoyl-CoA  (peroxisome)
   Genes: FOX2 [YKR009C]
   Evidence: PMID 12697341

62. acetyl-CoA C-acyltransferase (cis-dec-3-enoyl-CoA) (r_2291), EC 2.3.1.16
   CoA + 3-oxo-cis-dodec-5-enoyl-CoA → acetyl-CoA + cis-dec-3-enoyl-CoA  (peroxisome)
   Genes: POT1 [YIL160C]
   Evidence: PMID 12697341

63. delta3,delta2-enoyl-CoA isomerase (cis-dec-3-enoyl-CoA) (r_2295), EC 5.3.3.8
   cis-dec-3-enoyl-CoA → 4 H+ + trans-dec-2-enoyl-CoA  (peroxisome)
   Genes: ECI1 [YLR284C]
   Evidence: PMID 12697341
   Note: model.S(608,989) curated (PR #222)

64. delta3,delta2-enoyl-CoA isomerase (trans-2,cis-5-dodecadienoyl-CoA) (r_2296), EC 5.3.3.8
   trans-2,cis-5-dodecadienoyl-CoA → trans-3,cis-5-dodecadienoyl-CoA  (peroxisome)
   Genes: ECI1 [YLR284C]
   Evidence: PMID 12697341

65. delta(3,5)-delta(2,4)-dienoyl-CoA isomerase (trans-3,cis-5-dodecadienoyl-CoA) (r_2301), EC 5.3.3.-
   trans-3,cis-5-dodecadienoyl-CoA → trans-2,trans-4-dodecadienoyl-CoA  (peroxisome)
   Genes: DCI1 [YOR180C]
   Evidence: PMID 12697341

66. acyl-CoA oxidase (oleoyl-CoA) (r_2245), EC 1.3.3.6
   oleoyl-CoA + oxygen → hydrogen peroxide + trans-2,cis-9-octadecadienoyl-CoA  (peroxisome)
   Genes: POX1 [YGL205W]
   Evidence: PMID 12697341

67. 2-enoyl-CoA hydratase (3-hydroxy-cis-octadec-9-enoyl-CoA) (r_2263), EC 1.1.1.n12, 4.2.1.119
   4 H+ + H2O + trans-2,cis-9-octadecadienoyl-CoA → (R)-3-hydroxy-cis-octadec-9-enoyl-CoA  (peroxisome)
   Genes: FOX2 [YKR009C]
   Evidence: PMID 12697341
   Note: model.S(608,957) curated (PR #222)

68. 3-hydroxyacyl-CoA dehydrogenase (3-oxo-cis-octadec-9-enoyl-CoA) (r_2280), EC 1.1.1.n12, 4.2.1.119
   NAD + (R)-3-hydroxy-cis-octadec-9-enoyl-CoA → H+ + NADH + 3-oxo-cis-octadec-9-enoyl-CoA  (peroxisome)
   Genes: FOX2 [YKR009C]
   Evidence: PMID 12697341

69. acetyl-CoA C-acyltransferase (cis-hexadec-7-enoyl-CoA) (r_2292), EC 2.3.1.16
   CoA + 3-oxo-cis-octadec-9-enoyl-CoA → acetyl-CoA + cis-hexadec-7-enoyl-CoA  (peroxisome)
   Genes: POT1 [YIL160C]
   Evidence: PMID 12697341

70. acyl-CoA oxidase (cis-hexadec-7-enoyl-CoA) (r_2246), EC 1.3.3.6
   oxygen + cis-hexadec-7-enoyl-CoA → hydrogen peroxide + trans-2,cis-7-hexadecadienoyl-CoA  (peroxisome)
   Genes: POX1 [YGL205W]
   Evidence: PMID 12697341

71. 2-enoyl-CoA hydratase (3-hydroxy-cis-hexadec-7-enoyl-CoA) (r_2264), EC 1.1.1.n12, 4.2.1.119
   H2O + trans-2,cis-7-hexadecadienoyl-CoA → (R)-3-hydroxy-cis-hexadec-7-enoyl-CoA  (peroxisome)
   Genes: FOX2 [YKR009C]
   Evidence: PMID 12697341

72. 3-hydroxyacyl-CoA dehydrogenase (3-oxo-cis-hexadec-7-enoyl-CoA) (r_2281), EC 1.1.1.n12, 4.2.1.119
   NAD + (R)-3-hydroxy-cis-hexadec-7-enoyl-CoA → H+ + NADH + 3-oxo-cis-hexadec-7-enoyl-CoA  (peroxisome)
   Genes: FOX2 [YKR009C]
   Evidence: PMID 12697341

73. acetyl-CoA C-acyltransferase (cis-tetradec-5-enoyl-CoA) (r_2293), EC 2.3.1.16
   CoA + 3-oxo-cis-hexadec-7-enoyl-CoA → acetyl-CoA + cis-tetradec-5-enoyl-CoA  (peroxisome)
   Genes: POT1 [YIL160C]
   Evidence: PMID 12697341

74. acyl-CoA oxidase (cis-tetradec-5-enoyl-CoA) (r_2247), EC 1.3.3.6
   oxygen + cis-tetradec-5-enoyl-CoA → hydrogen peroxide + trans-2,cis-5-tetradecadienoyl-CoA  (peroxisome)
   Genes: POX1 [YGL205W]
   Evidence: PMID 12697341

75. 2-enoyl-CoA hydratase (3-hydroxy-cis-tetradec-5-enoyl-CoA) (r_2265), EC 1.1.1.n12, 4.2.1.119
   H2O + trans-2,cis-5-tetradecadienoyl-CoA → (R)-3-hydroxy-cis-tetradec-5-enoyl-CoA  (peroxisome)
   Genes: FOX2 [YKR009C]
   Evidence: PMID 12697341

76. 3-hydroxyacyl-CoA dehydrogenase (3-oxo-cis-tetradec-5-enoyl-CoA) (r_2282), EC 1.1.1.n12, 4.2.1.119
   NAD + (R)-3-hydroxy-cis-tetradec-5-enoyl-CoA → H+ + NADH + 3-oxo-cis-tetradec-5-enoyl-CoA  (peroxisome)
   Genes: FOX2 [YKR009C]
   Evidence: PMID 12697341

77. acetyl-CoA C-acyltransferase (cis-dodec-3-enoyl-CoA) (r_2294), EC 2.3.1.16
   CoA + 3-oxo-cis-tetradec-5-enoyl-CoA → acetyl-CoA + cis-dodec-3-enoyl-CoA  (peroxisome)
   Genes: POT1 [YIL160C]
   Evidence: PMID 12697341

78. delta3,delta2-enoyl-CoA isomerase (cis-dodec-3-enoyl-CoA) (r_2298), EC 5.3.3.8
   cis-dodec-3-enoyl-CoA → 4 H+ + trans-dodec-2-enoyl-CoA  (peroxisome)
   Genes: ECI1 [YLR284C]
   Evidence: PMID 12697341
   Note: model.S(608,992) curated (PR #222)

79. delta3,delta2-enoyl-CoA isomerase (trans-2,cis-5-tetradecadienoyl-CoA) (r_2299), EC 5.3.3.8
   trans-2,cis-5-tetradecadienoyl-CoA → trans-3,cis-5-tetradecadienoyl-CoA  (peroxisome)
   Genes: ECI1 [YLR284C]
   Evidence: PMID 12697341

80. delta(3,5)-delta(2,4)-dienoyl-CoA isomerase (trans-3,cis-5-tetradecadienoyl-CoA) (r_2302), EC 5.3.3.-
   trans-3,cis-5-tetradecadienoyl-CoA → trans-2,trans-4-tetradecadienoyl-CoA  (peroxisome)
   Genes: DCI1 [YOR180C]
   Evidence: PMID 12697341

81. delta3,delta2-enoyl-CoA isomerase (trans-dodec-3-enoyl-CoA) (r_2297), EC 5.3.3.8
   trans-dodec-3-enoyl-CoA → 4 H+ + trans-dodec-2-enoyl-CoA  (peroxisome)
   Genes: ECI1 [YLR284C]
   Evidence: PMID 12697341
   Note: model.S(608,991) curated (PR #222)

82. delta3,delta2-enoyl-CoA isomerase (trans-tetradec-3-enoyl-CoA) (r_2300), EC 5.3.3.8
   trans-tetradec-3-enoyl-CoA → 4 H+ + trans-tetradec-2-enoyl-CoA  (peroxisome)
   Genes: ECI1 [YLR284C]
   Evidence: PMID 12697341
   Note: model.S(608,994) curated (PR #222)

Genes: FOX2, POT1, ERG10, POX1, ECI1, DCI1